One subsystem of Sco-GEM, a genome-scale metabolic model of Streptomyces coelicolor A3(2): 1 reaction and 1 gene.
The model file names no subsystems; reactions are grouped by the subsystem or pathway that their identifiers have in BiGG, VMH, KEGG or MetaCyc, so a group may be only a fragment of its pathway.

reaction | equation | compartment | EC | gene rule | PMID
(R)-4'-Phosphopantothenate:L-cysteine ligase | D-4'-Phosphopantothenate + ATP + L-Cysteine → N-((R)-4-Phosphopantothenoyl)-L-cysteine + AMP + H+ + Diphosphate | cytoplasm | 6.3.2.5 | SCO1477 | -

Subsystem: CoA Biosynthesis